ERBB4: innate immunity interactions
Curated in InnateDB. Organism: Homo sapiens.

- ERBB4 interacts with ITCH (physical association). two hybrid, PMID 17463226; solid phase assay, PMID 17463226; pull down, kidney cell line, PMID 17463226; anti tag coimmunoprecipitation, kidney cell line, PMID 17463226; anti tag coimmunoprecipitation, PMID 18334649; affinity chromatography technology, PMID 17463226; affinity chromatography technology, PMID 18334649
- ERBB4 physically interacts with LRRC1 (physical interaction). two hybrid, PMID 11440998
- ERBB4 physically interacts with Tab2 (physical interaction). anti tag coimmunoprecipitation, kidney cell line, PMID 17018285
- NCOR1 physically interacts with ERBB4 (physical interaction). coimmunoprecipitation, kidney cell line, PMID 17018285
- NEDD4 interacts with ERBB4 (physical association). pull down, kidney cell line, PMID 17463226; anti tag coimmunoprecipitation, kidney cell line, PMID 17463226; affinity chromatography technology, PMID 19193720
- NME2 interacts with ERBB4 (physical association; ERBB4 dna). chromatin immunoprecipitation assay, epithelial cell of lung, lung adenocarcinoma cell line, PMID 25249619